Methylmalonate-semialdehyde dehydrogenase [acylating], mitochondrial (gene ALDH6A1, UniProt Q07536, BMDBP00260)

Organism: Bos taurus
Type: enzyme
EC: 1.2.1.27
General function: Energy production and conversion
Specific function: Plays a role in valine and pyrimidine metabolism. Binds fatty acyl-CoA.

Reactions
Malonic semialdehyde + Coenzyme A + NAD => Acetyl-CoA + Carbon dioxide + NADH
(S)-Methylmalonic acid semialdehyde + Water + NAD + Coenzyme A => Propionyl-CoA + NADH + Hydrogen carbonate

Pathways
beta-Alanine Metabolism (SMP0087180); Propanoate Metabolism (SMP0087248); Valine, Leucine, and Isoleucine Degradation (SMP0087234)

Associated metabolites
NAD; 2-Methyl-3-oxopropanoic acid; Acetyl-CoA; Propionyl-CoA; NADH; Malonic semialdehyde